secoisolariciresinol
Danio rerio, Comparative Toxicogenomics Database, MeSH C060283

Effects on cell and tissue processes:
- secoisolariciresinol inhibits the reaction [3,4,5,3',4'-pentachlorobiphenyl affects pericardium development], in Embryonic Structures, Heart (PMID 27427306)
